# Ubiquitin-conjugating enzyme E2 B (gene UBE2B, UniProt Q32P99, BMDBP00977)

Organism: Bos taurus
Type: enzyme
EC: 2.3.2.23
General function: Involved in ATP binding
Specific function: Accepts ubiquitin from the E1 complex and catalyzes its covalent attachment to other proteins. In association with the E3 enzyme BRE1 (RNF20 and/or RNF40), it plays a role in transcription regulation by catalyzing the monoubiquitination of histone H2B at 'Lys-120' to form H2BK120ub1. H2BK120ub1 gives a specific tag for epigenetic transcriptional activation, elongation by RNA polymerase II, telomeric silencing, and is also a prerequisite for H3K4me and H3K79me formation. In vitro catalyzes 'Lys-11'-, as well as 'Lys-48'- and 'Lys-63'-linked polyubiquitination. Required for postreplication repair of UV-damaged DNA. Associates to the E3 ligase RAD18 to form the UBE2B-RAD18 ubiquitin ligase complex involved in mono-ubiquitination of DNA-associated PCNA on 'Lys-164'. May be involved in neurite outgrowth.

## Associated metabolites
L-Lysine

## Pathways
Protein modification; Protein ubiquitination